LPS lipid A biosynthesis in Shigella boydii serotype 4 (strain Sb227)

Class: Bacterial outer membrane biogenesis

Member: Bifunctional protein GlmU, gene glmU (SBO_3757), UniProt Q31UN0, EC 2.7.7.23, 2.3.1.157
  alpha-D-glucosamine 1-phosphate + acetyl-CoA = N-acetyl-alpha-D-glucosamine 1-phosphate + CoA + H(+) [RHEA:13725]
  N-acetyl-alpha-D-glucosamine 1-phosphate + UTP + H(+) = UDP-N-acetyl-alpha-D-glucosamine + diphosphate [RHEA:13509]
  Cofactors: Mg(2+)
  Location: Cytoplasm
  Function: Catalyzes the last two sequential reactions in the de novo biosynthetic pathway for UDP-N-acetylglucosamine (UDP-GlcNAc). The C-terminal domain catalyzes the transfer of acetyl group from acetyl coenzyme A to glucosamine-1-phosphate (GlcN-1-P) to produce N-acetylglucosamine-1-phosphate (GlcNAc-1-P), which is converted into UDP-GlcNAc by the transfer of uridine 5-monophosphate (from uridine 5-triphosphate), a reaction catalyzed by the N-terminal domain.
  Evidence for the pathway: by sequence model
